Pathway: protein lipoylation via endogenous pathway
Organism: Paraburkholderia phytofirmans (strain DSM 17436 / LMG 22146 / PsJN) (Burkholderia phytofirmans)

Class: Protein modification

Sub-pathway: protein N(6)-(lipoyl)lysine from octanoyl-[acyl-carrier-protein]
Step 1 of 2: Octanoyltransferase, gene lipB (Bphyt_0503), UniProt B2SWY4, EC 2.3.1.181
  octanoyl-[ACP] + L-lysyl-[protein] = N(6)-octanoyl-L-lysyl-[protein] + holo-[ACP] + H(+) [RHEA:17665]
  Location: Cytoplasm
  Evidence for the pathway: by sequence model
